A compound

## Properties
Formula: NH2R

## Reactions
Octanoyl-[acp] + this compound <=> [Protein]-N6-(octanoyl)-L-lysine + Acyl-carrier protein (R07766, EC 2.3.1.181)
Lipoyl-[acp] + this compound <=> Protein N6-(lipoyl)lysine + Acyl-carrier protein (R07769, EC 2.3.1.181)
Lipoyl-AMP + this compound <=> Protein N6-(lipoyl)lysine + AMP (R07771, EC 6.3.1.20)
ATP + (R)-Lipoate + this compound <=> Protein N6-(lipoyl)lysine + AMP + Diphosphate (R11143, EC 6.3.1.20)
Enzyme N6-(lipoyl)lysine + NAD+ + H2O <=> this compound + 2''-O-Lipoyl-ADP-D-ribose + Nicotinamide (R13186, EC 2.3.1.313)

The compound described above: [Lipoyl-carrier protein]-L-lysine
KEGG compound C16240
Also called: Apoprotein

## Comment
Generic compound in reaction hierarchy
R = E2 subunit of oxo-acid dehydrogenase complexes or H protein

## Cross-references
PubChem: 47205548
